Pathway figure: Membrane receptor tyrosine kinases-linked anti-BC effects of flavonoids as modulators of the MAPK signaling pathway, highlighting their capacity to function as sensitizers in chemoresistant BC and/or as chemopreventive agents
Paper: Targeting the MAPK signaling pathway: implications and prospects of flavonoids in 3P medicine as modulators of cancer cell plasticity and therapeutic resistance in breast cancer patients. Peter Kubatka, et al. EPMA J. 2025 Jun;16(2). PMC12106287, F1
Automatic matches of the figure's words to Homo sapiens gene names (unchecked): CDC42, RHO, SRF, ATF2

Caption: The membrane receptor tyrosine kinases-linked anti-BC effects of flavonoids as modulators of the MAPK signaling pathway, highlighting their capacity to function as sensitizers in chemoresistant BC and/or as chemopreventive agents. The MAPK cascade consists of three hierarchical levels: MAPK kinase-kinase (MAPKKK), MAPK kinase (MAPKK), and MAPK. This signaling axis integrates extracellular stimuli, primarily via Gprotein-coupled receptors, to elicit diverse cellular responses. Within the canonical MAPK/ERK pathway, MAPKKKs comprise A-RAF, B-RAF, and RAF-1 (C-RAF) kinases, which activate the MAPKKs, MEK1, and MEK2. These, in turn, phosphorylate and activate the terminal effectors, ERK1 and ERK2, thereby propagating downstream signaling. Additionally, membrane-associated molecular interactions involve the modulation of small GTPases such as Rac, CDC42, and Rho, which serve as upstream regulators of the MAPK-JNK and MAPK-p38 signaling branches, further contributing to the pathway's complexity
